Relations of Homo sapiens RGS7 in PhosphoSitePlus, through Pathway Commons

RGS7 has its phosphorylation controlled by PRKCA [PMID 12077120].